Curated chemical-gene interactions, Comparative Toxicogenomics Database
Organism: Equus caballus

The compound results in decreased activity of protein:
- BCHE (PMID 30431690)

Compound: Chalcone (MeSH D002599)
